Curated chemical-gene interactions, Comparative Toxicogenomics Database
Organism: Homo sapiens

The compound results in increased expression of protein:
- BAX, BCL2, CYCS (PMID 36334778)
- CASP3, CASP9 (PMID 37956922)

The compound results in decreased expression of protein:
- CCNB1, CDK1 (PMID 37956922)
- PINK1 (PMID 36334778)

The compound affects the localization of protein:
- AIFM1, BAX (PMID 15486061)

The compound results in increased activity of protein:
- PARP1 (PMID 15486061)

The compound results in increased cleavage of protein:
- PARP1 (PMID 37956922)

Interactions in context:
- 3,4-dihydro-5-(4-(1-piperidinyl)butoxy)-1(2H)-isoquinolinone inhibits the reaction [the compound affects the localization of AIFM1 protein] (PMID 15486061)
- 3,4-dihydro-5-(4-(1-piperidinyl)butoxy)-1(2H)-isoquinolinone inhibits the reaction [[Arsenic Trioxide co-treated with the compound] results in increased localization of BAX protein] (PMID 17237268)
- Acetylcysteine inhibits the reaction [[Arsenic Trioxide co-treated with the compound] results in increased localization of BAX protein] (PMID 17237268)
- [Arsenic Trioxide co-treated with the compound] results in increased localization of BAX protein (PMID 17237268)
- SB 203580 inhibits the reaction [[Arsenic Trioxide co-treated with the compound] results in increased localization of BAX protein] (PMID 17237268)
- 3,4-dihydro-5-(4-(1-piperidinyl)butoxy)-1(2H)-isoquinolinone inhibits the reaction [[Arsenic Trioxide co-treated with the compound] results in increased activity of CASP3 protein] (PMID 17237268)
- [Arsenic Trioxide co-treated with the compound] results in increased activity of CASP3 protein (PMID 17237268)
- the compound results in increased expression of and results in increased cleavage of CASP3 protein (PMID 36334778)
- SB 203580 inhibits the reaction [[Arsenic Trioxide co-treated with the compound] results in increased activity of CASP3 protein] (PMID 17237268)
- 3,4-dihydro-5-(4-(1-piperidinyl)butoxy)-1(2H)-isoquinolinone inhibits the reaction [[Arsenic Trioxide co-treated with the compound] results in increased activity of CASP9 protein] (PMID 17237268)
- [Arsenic Trioxide co-treated with the compound] results in increased activity of CASP9 protein (PMID 17237268)
- SB 203580 inhibits the reaction [[Arsenic Trioxide co-treated with the compound] results in increased activity of CASP9 protein] (PMID 17237268)
- [Arsenic Trioxide co-treated with the compound] results in decreased phosphorylation of MAPK1 protein (PMID 17237268)
- 3,4-dihydro-5-(4-(1-piperidinyl)butoxy)-1(2H)-isoquinolinone inhibits the reaction [[Arsenic Trioxide co-treated with the compound] results in increased phosphorylation of MAPK14 protein] (PMID 17237268)
- Acetylcysteine inhibits the reaction [[Arsenic Trioxide co-treated with the compound] results in increased phosphorylation of MAPK14 protein] (PMID 17237268)
- [Arsenic Trioxide co-treated with the compound] results in increased phosphorylation of MAPK14 protein (PMID 17237268)
- [Arsenic Trioxide co-treated with the compound] results in decreased phosphorylation of MAPK3 protein (PMID 17237268)
- 3,4-dihydro-5-(4-(1-piperidinyl)butoxy)-1(2H)-isoquinolinone inhibits the reaction [[Arsenic Trioxide co-treated with the compound] results in increased activity of PARP1 protein] (PMID 17237268)
- Acetylcysteine inhibits the reaction [[Arsenic Trioxide co-treated with the compound] results in increased activity of PARP1 protein] (PMID 17237268)
- [Arsenic Trioxide co-treated with the compound] results in increased activity of PARP1 protein (PMID 17237268)
- [Arsenic Trioxide co-treated with the compound] results in increased cleavage of PARP1 protein (PMID 17237268)

Effects on cell and tissue processes:
- 3,4-dihydro-5-(4-(1-piperidinyl)butoxy)-1(2H)-isoquinolinone inhibits the reaction [[Arsenic Trioxide co-treated with the compound] results in increased apoptotic process], in U937 Cells (PMID 17237268)
- [Arsenic Trioxide co-treated with the compound] results in increased apoptotic process, in K562 Cells (PMID 17237268)
- [Arsenic Trioxide co-treated with the compound] results in increased apoptotic process, in U937 Cells (PMID 17237268)
- benzoylcarbonyl-aspartyl-glutamyl-valyl-aspartyl-fluoromethyl ketone inhibits the reaction [[Arsenic Trioxide co-treated with the compound] results in increased apoptotic process], in U937 Cells (PMID 17237268)
- benzyloxycarbonyl-leucyl-glutamyl-histidyl-aspartic acid fluoromethyl ketone inhibits the reaction [[Arsenic Trioxide co-treated with the compound] results in increased apoptotic process], in U937 Cells (PMID 17237268)
- PARP1 mutant form inhibits the reaction [[Arsenic Trioxide co-treated with the compound] results in increased apoptotic process], in U937 Cells (PMID 17237268)
- PARP1 mutant form promotes the reaction [SB 203580 inhibits the reaction [[Arsenic Trioxide co-treated with the compound] results in increased apoptotic process]], in U937 Cells (PMID 17237268)
- the compound results in increased apoptotic process, in A549 Cells (PMID 37956922)
- SB 203580 inhibits the reaction [[Arsenic Trioxide co-treated with the compound] results in increased apoptotic process], in U937 Cells (PMID 17237268)
- SB 203580 promotes the reaction [PARP1 mutant form inhibits the reaction [[Arsenic Trioxide co-treated with the compound] results in increased apoptotic process]], in U937 Cells (PMID 17237268)
- the compound results in decreased cell population proliferation, in A549 Cells (PMID 37956922)
- the compound results in decreased cellular metabolic process, in A549 Cells (PMID 37956922)
- the compound results in decreased cellular metabolic process, in Bronchi, Epithelial Cells, Cell Line, Transformed (PMID 37956922)
- [the compound affects mitotic cell cycle process] which results in decreased G0 to G1 transition, in A549 Cells (PMID 37956922)
- [the compound affects mitotic cell cycle process] which results in increased G2/M transition of mitotic cell cycle, in A549 Cells (PMID 37956922)
- [the compound affects regulation of mitochondrial membrane potential] which results in increased membrane depolarization, in A549 Cells, Mitochondria (PMID 37956922)
- the compound results in increased membrane depolarization, in A549 Cells, Mitochondria (PMID 37956922)
- the compound affects mitotic cell cycle process, in A549 Cells (PMID 37956922)
- [the compound results in increased positive regulation of mitochondrial calcium ion concentration] which affects the abundance of Calcium, in Cell Line, Tumor (PMID 36334778)
- the compound results in increased positive regulation of mitochondrial membrane permeability involved in apoptotic process, in Cell Line, Tumor (PMID 36334778)
- the compound results in increased positive regulation of reactive oxygen species biosynthetic process, in Cell Line, Tumor (PMID 36334778)
- Acetylcysteine inhibits the reaction [[the compound affects reactive oxygen species metabolic process] which results in increased abundance of Reactive Oxygen Species], in A549 Cells, Intracellular Space (PMID 37956922)
- the compound affects reactive oxygen species metabolic process, in A549 Cells (PMID 37956922)
- [the compound affects reactive oxygen species metabolic process] which results in increased abundance of Reactive Oxygen Species, in A549 Cells, Intracellular Space (PMID 37956922)
- [Zoledronic Acid results in decreased regulation of fatty acid metabolic process] which results in increased abundance of the compound, in Kidney Tubules, Proximal, Epithelial Cells, Cell Line (PMID 28871336)
- 3,4-dihydro-5-(4-(1-piperidinyl)butoxy)-1(2H)-isoquinolinone inhibits the reaction [[Arsenic Trioxide co-treated with the compound] results in decreased regulation of mitochondrial membrane potential], in U937 Cells (PMID 17237268)
- [Arsenic Trioxide co-treated with the compound] results in decreased regulation of mitochondrial membrane potential, in U937 Cells (PMID 17237268)
- the compound affects regulation of mitochondrial membrane potential, in A549 Cells, Mitochondria (PMID 37956922)
- SB 203580 inhibits the reaction [[Arsenic Trioxide co-treated with the compound] results in decreased regulation of mitochondrial membrane potential], in U937 Cells (PMID 17237268)

Compound: phytosphingosine (MeSH C012491)
